A biochemical reaction

Equation:
ATP + Protein histidine <=> ADP + Protein N(pi)-phospho-L-histidine

Compounds:
ATP (C00002, C10H16N5O13P3)
ADP (C00008, C10H15N5O10P2)
Protein histidine (C00615, C7H8N4O2R2)
Protein N(pi)-phospho-L-histidine (C04261, C7H9N4O5PR2)

Substrate-product pairs:
ATP / ADP (RC00002)
Protein histidine / Protein N(pi)-phospho-L-histidine (RC03206)

This reaction is ATP:protein-L-histidine N(pi)-phosphotransferase.
KEGG reaction R02625

Enzymes:
protein-histidine pros-kinase (EC 2.7.13.1)

Cross-references:
RHEA: 22723
